Reaction: IV3-a-Neu5Ac,III4-a-Fuc-Lc4Cer [side 1] = IV3-a-Neu5Ac,III4-a-Fuc-Lc4Cer [side 2]
Mass and charge balanced. Transport between compartments.
Compounds:
- IV3-a-Neu5Ac,III4-a-Fuc-Lc4Cer (MNXM8779; biggM:fucacngalacglcgalgluside_hs)

The same reaction in each source database:
- BiGG: IV3-a-Neu5Ac,III4-a-Fuc-Lc4Cer [model boundary] = IV3-a-Neu5Ac,III4-a-Fuc-Lc4Cer [extracellular]
- BiGG: IV3-a-Neu5Ac,III4-a-Fuc-Lc4Cer [cytosol] = IV3-a-Neu5Ac,III4-a-Fuc-Lc4Cer [extracellular]
- BiGG: IV3-a-Neu5Ac,III4-a-Fuc-Lc4Cer [cytosol] = IV3-a-Neu5Ac,III4-a-Fuc-Lc4Cer [Golgi]

Names: IV3-a-Neu5Ac,III4-a-Fuc-Lc4Cer exchange; Blood group intracellular transport

Source identifiers: BiGG EX_fucacngalacglcgalgluside_hs_e, BiGG FUCACNGALACGLCGALGLUSIDEte, BiGG FUCACNGALACGLCGALGLUSIDEtg
MetaNetX MNXR99682
